# EPN
KEGG compound C14434
Also called: O-Ethyl O-p-nitrophenyl phenylphosphonothioate

## Properties
  Formula: C14H14NO4PS
  Exact mass: 323.0381
  Mol weight: 323.31

## Classification
  Pesticides > Pesticides > Insecticides > Organophosphorus insecticides

## Cross-references
  CAS: 2104-64-5
  PubChem: 17395434
  ChEBI: 34733
  NIKKAJI: J2.140G
